Pathway figure: Hypothetical role of the WIP–WASp–DOCK8 complex in IL-6–mediated STAT3 phosphorylation in T cells
Paper: Immunogenetic investigation of WAS patients revealing impaired IL-6/STAT3 signaling in T cells. Firas Bouzakoura, et al. Front Immunol. 2025;16(NA). PMC12479476, F4

Caption: Hypothetical role of the WIP–WASp–DOCK8 complex in IL-6–mediated STAT3 phosphorylation in T cells. DOCK8 has been shown to associate with WASp and WIP to form a molecular complex in T lymphocytes. In this study, we demonstrate that WASp deficiency impairs STAT3-Y705 phosphorylation following IL-6 stimulation in T cells. These findings support a speculative model in which the WIP–WASp–DOCK8 complex contributes to IL-6/STAT3 signaling. The precise mechanism by which the WASP/WIP/DOCK8 complex regulates the IL-6/STAT3 signaling pathway remains to be elucidated. This figure has been created with BioRender.com
